Organism: Campylobacter jejuni subsp. jejuni serotype O:6 (strain 81116 / NCTC 11828)

Sub-pathway: riboflavin from 2-hydroxy-3-oxobutyl phosphate and 5-amino-6-(D-ribitylamino)uracil
Step 1 of 2: 6,7-dimethyl-8-ribityllumazine synthase, gene ribH (C8J_0358), UniProt A8FKH0, EC 2.5.1.78
  (2S)-2-hydroxy-3-oxobutyl phosphate + 5-amino-6-(D-ribitylamino)uracil = 6,7-dimethyl-8-(1-D-ribityl)lumazine + phosphate + 2 H2O + H(+) [RHEA:26152]
  Evidence for the pathway: by sequence model

Pathway: riboflavin biosynthesis (cofactor biosynthesis) in Campylobacter jejuni subsp. jejuni serotype O:6 (strain 81116 / NCTC 11828).
